Reaction: H(+) [side 1] + ADP [side 1] + (13Z)-octadecenoic acid [side 2] + phosphate [side 1] = ATP [side 1] + (13Z)-octadecenoic acid [side 1] + H2O [side 1]
Mass and charge balanced. Transport between compartments.
Compounds:
- H(+) (MNXM1; mnx:PROTON), H, charge 1, SMILES [H+]
- ADP (MNXM40333; chebi:456216), C10H12N5O10P2, charge -3, SMILES NC1=NC=NC2=C1N=CN2[C@@H]1O[C@H](COP(=O)([O-])OP(=O)([O-])[O-])[C@@H](O)[C@H]1O
- (13Z)-octadecenoic acid (MNXM733574; chebi:82617), C18H34O2, charge 0, SMILES CCCC/C=C\CCCCCCCCCCCC(=O)O
- phosphate (MNXM9; chebi:43474), HO4P, charge -2, SMILES [H]OP(=O)([O-])[O-]
- ATP (MNXM3; chebi:30616), C10H12N5O13P3, charge -4, SMILES NC1=NC=NC2=C1N=CN2[C@@H]1O[C@H](COP(=O)([O-])OP(=O)([O-])OP(=O)([O-])[O-])[C@@H](O)[C@H]1O
- H2O (WATER; mnx:WATER), H2O, charge 0, SMILES [H]O[H]

The same reaction in each source database:
- BiGG: ADP C10H12N5O10P2 [cytosol] + H+ [cytosol] + Phosphate [cytosol] + 13Z-Octadecenoic Acid [extracellular] = ATP C10H12N5O13P3 [cytosol] + H2O H2O [cytosol] + 13Z-Octadecenoic Acid [cytosol]
- VMH: Water [cytosol] + ATP [cytosol] + (Z)-13-Octadecenoic acid [cytosol] => h [cytosol] + ADP [cytosol] + hydrogenphosphate [cytosol] + (Z)-13-Octadecenoic acid [extracellular]

Names: HMR 0257

Source identifiers: BiGG HMR_0257, VMH HMR_0257
MetaNetX MNXR158281
